MNXR167759: reaction in the MetaNetX namespace

Reaction: (9Z)-hexadecenoyl-CoA (MNXM1364251) + 1-(9Z-octadecenoyl)-sn-glycero-3-phosphate (MNXM734215) = 1-(9Z-octadecenoyl)-2-(9Z-hexadecenoyl)-sn-glycero-3-phosphate (MNXM66663) + CoA (MNXM727276)
Mass and charge balanced.
Compounds:
- (9Z)-hexadecenoyl-CoA (MNXM1364251; chebi:61540), C37H60N7O17P3S, charge -4, SMILES CCCCCC/C=C\CCCCCCCC(=O)SCCNC(=O)CCNC(=O)[C@H](O)C(C)(C)COP(=O)([O-])OP(=O)([O-])OC[C@H]1O[C@@H](N2C=NC3=C2N=CN=C3N)[C@H](O)[C@@H]1OP(=O)([O-])[O-]
- 1-(9Z-octadecenoyl)-sn-glycero-3-phosphate (MNXM734215; chebi:74544), C21H39O7P, charge -2, SMILES CCCCCCCC/C=C\CCCCCCCC(=O)OC[C@@H](O)COP(=O)([O-])[O-]
- 1-(9Z-octadecenoyl)-2-(9Z-hexadecenoyl)-sn-glycero-3-phosphate (MNXM66663; chebi:74697), C37H67O8P, charge -2, SMILES CCCCCC/C=C\CCCCCCCC(=O)O[C@H](COC(=O)CCCCCCC/C=C\CCCCCCCC)COP(=O)([O-])[O-]
- CoA (MNXM727276; chebi:57287), C21H32N7O16P3S, charge -4, SMILES CC(C)(COP(=O)([O-])OP(=O)([O-])OC[C@H]1O[C@@H](N2C=NC3=C2N=CN=C3N)[C@H](O)[C@@H]1OP(=O)([O-])[O-])[C@@H](O)C(=O)NCCC(=O)NCCS

The same reaction in each source database:
- Rhea 40195: (9Z)-hexadecenoyl-CoA + 1-(9Z-octadecenoyl)-sn-glycero-3-phosphate = 1-(9Z-octadecenoyl)-2-(9Z-hexadecenoyl)-sn-glycero-3-phosphate + CoA
